Firemaster BP-6
Mus musculus, Comparative Toxicogenomics Database, MeSH C015885

Firemaster BP-6 results in increased expression of protein:
- Acsl4, Gpt, Il1b, Il6, Tnf (PMID 39934342)

Firemaster BP-6 results in decreased expression of protein:
- Fth1, Gpx4, Nfe2l2, Slc7a11 (PMID 39934342)

Firemaster BP-6 results in increased expression of mRNA:
- Il1b, Il6, Tnf (PMID 39934342)

Firemaster BP-6 results in decreased expression of mRNA:
- Gpx4, Slc7a11 (PMID 39934342)

Firemaster BP-6 results in increased phosphorylation of protein:
- Nfkbia, Rela (PMID 39934342)

Firemaster BP-6 results in decreased activity of protein:
- Cat (PMID 39934342)

Interactions in context:
- Curcumin inhibits the reaction [Firemaster BP-6 results in increased expression of ACSL4 protein] (PMID 39934342)
- Curcumin inhibits the reaction [Firemaster BP-6 results in decreased expression of FTH1 protein] (PMID 39934342)
- Curcumin inhibits the reaction [Firemaster BP-6 results in increased expression of GPT protein] (PMID 39934342)
- Curcumin inhibits the reaction [Firemaster BP-6 results in decreased expression of GPX4 protein] (PMID 39934342)
- Curcumin inhibits the reaction [Firemaster BP-6 results in decreased expression of SLC7A11 protein] (PMID 39934342)

Effects on cell and tissue processes:
- Curcumin inhibits the reaction [[Firemaster BP-6 results in increased detection of oxidative stress] which results in decreased abundance of Glutathione], in Liver (PMID 39934342)
- Curcumin inhibits the reaction [[Firemaster BP-6 results in increased detection of oxidative stress] which results in increased abundance of Malondialdehyde], in Liver (PMID 39934342)
- Firemaster BP-6 results in increased detection of oxidative stress, in Liver (PMID 39934342)
- [Firemaster BP-6 results in increased detection of oxidative stress] which results in decreased abundance of Glutathione, in Liver (PMID 39934342)
- [Firemaster BP-6 results in increased detection of oxidative stress] which results in decreased activity of CAT protein, in Liver (PMID 39934342)
- [Firemaster BP-6 results in increased detection of oxidative stress] which results in decreased superoxide dismutase activity, in Liver (PMID 39934342)
- [Firemaster BP-6 results in increased detection of oxidative stress] which results in increased abundance of 4-hydroxy-2-nonenal, in Liver (PMID 39934342)
- [Firemaster BP-6 results in increased detection of oxidative stress] which results in increased abundance of Malondialdehyde, in Liver (PMID 39934342)
- Curcumin inhibits the reaction [[Firemaster BP-6 affects iron ion homeostasis] which results in increased abundance of Iron], in Liver (PMID 39934342)
- Firemaster BP-6 affects iron ion homeostasis, in Liver (PMID 39934342)
- [Firemaster BP-6 affects iron ion homeostasis] which results in increased abundance of Iron, in Liver (PMID 39934342)
- Curcumin inhibits the reaction [Firemaster BP-6 results in increased leukocyte migration involved in inflammatory response], in Liver (PMID 39934342)
- Firemaster BP-6 results in increased leukocyte migration involved in inflammatory response, in Liver (PMID 39934342)
- Firemaster BP-6 results in increased lipid oxidation, in Liver (PMID 39934342)
- Firemaster BP-6 results in decreased superoxide dismutase activity, in Liver (PMID 39934342)
